MNXR200927: reaction in the MetaNetX namespace

Reaction: 1-(9Z,12Z,15Z-octadecatrienoyl)-sn-glycero-3-phosphocholine + 1-tetradecanoyl-2-(9Z,12Z,15Z-octadecatrienoyl)-sn-glycero-3-phosphocholine = 1-tetradecanoyl-sn-glycero-3-phosphocholine + 1,2-di-(9Z,12Z,15Z-octadecatrienoyl)-sn-glycero-3-phosphocholine
Mass and charge balanced.
Compounds:
- 1-(9Z,12Z,15Z-octadecatrienoyl)-sn-glycero-3-phosphocholine (MNXM32586; chebi:133456), C26H48NO7P, charge 0, SMILES CC/C=C\C/C=C\C/C=C\CCCCCCCC(=O)OC[C@@H](O)COP(=O)([O-])OCC[N+](C)(C)C
- 1-tetradecanoyl-2-(9Z,12Z,15Z-octadecatrienoyl)-sn-glycero-3-phosphocholine (MNXM69142; chebi:86095), C40H74NO8P, charge 0, SMILES CC/C=C\C/C=C\C/C=C\CCCCCCCC(=O)O[C@H](COC(=O)CCCCCCCCCCCCC)COP(=O)([O-])OCC[N+](C)(C)C
- 1-tetradecanoyl-sn-glycero-3-phosphocholine (MNXM60741; chebi:64489), C22H46NO7P, charge 0, SMILES CCCCCCCCCCCCCC(=O)OC[C@@H](O)COP(=O)([O-])OCC[N+](C)(C)C
- 1,2-di-(9Z,12Z,15Z-octadecatrienoyl)-sn-glycero-3-phosphocholine (MNXM9575; chebi:86161), C44H76NO8P, charge 0, SMILES CC/C=C\C/C=C\C/C=C\CCCCCCCC(=O)OC[C@H](COP(=O)([O-])OCC[N+](C)(C)C)OC(=O)CCCCCCC/C=C\C/C=C\C/C=C\CC

The same reaction in each source database:
- Rhea 67500: 1,2-di-(9Z,12Z,15Z-octadecatrienoyl)-sn-glycero-3-phosphocholine + 1-tetradecanoyl-sn-glycero-3-phosphocholine = 1-tetradecanoyl-2-(9Z,12Z,15Z-octadecatrienoyl)-sn-glycero-3-phosphocholine + 1-(9Z,12Z,15Z-octadecatrienoyl)-sn-glycero-3-phosphocholine
